Regulon: PHO2 regulon
Organism: Saccharomyces cerevisiae S288c
Source: YEASTRACT+ (part 1 of 2)
Targets: 2513 genes: 141 with DNA binding evidence, 2438 with expression evidence, 66 with both
Sign: positive means that the factor raises the gene's expression
Systematic name: YDL106C
Product: Pho2p

EMSA (direct evidence; Terrell 2002, PMID 12060664). Strain S288c. Condition: Phosphate depletion. Genes bound (1):
PHO5

EMSA (direct evidence; Xia 1999, PMID 12136214). Strain S288c. Condition: in vitro. Genes bound (1):
PHO81

EMSA (direct evidence; Daignan-Fornier 1992, PMID 1495962). Strain S288c. Condition: in vitro. Genes bound (2):
ADE57, ADE2

Chip-on-chip (direct evidence; Harbison 2004, PMID 15343339). Strain S288c. Genes bound (20):
EXO5, YCR022C, GIT1, AAD3, MRH1, RPS13, VPS60, EDC2, SPL2, ARO9, BPT1, MRPL4, GOT1, ZWF1, IDH1, NCE103, MCH4, HSP82, YAR1, YBR085C-A

Chip-on-chip (direct evidence; Harbison 2004, PMID 15343339). Strain S288c. Condition: YPD medium; mid-log phase. Genes bound (31):
AAG1, GCS1, SHS1, RAD59, USO1, SES1, PMT7, VMA3, VOA1, TDH3, TDA10, SOA1, SIM1, RCI37, SEC28, FMP33, YJL022W, AAT1, YLR152C, BUB2, ARP5, YNL057W, YNL043C, KTR5, CRZ1,
TEA1, SPO19, OPT2, TCM62, SPT7, CSH1

Chip-on-chip (direct evidence; Harbison 2004, PMID 15343339). Strain S288c. Condition: SC medium; mid-log phase. Genes bound (24):
HIS4, PMP1, RPL35B, SED1, MKC7, TAF12, YDR278C, PRP22, ACA1, ZRT1, ERG26, HSP150, CAL4, APE1, PAU17, YLR046C, YLR428C, SEN1, YMR052C-A, STB2, STV1, PEP5, ATG19, RPS11B

ChIP (direct evidence; Som 2005, PMID 16215179). Strain S288c. Condition: Exponential-phase cells cultivated in SC growth medium without adenine. Genes bound (4):
HIS4, ADE57, ADE4, ADE1

ChIP (direct evidence; Som 2005, PMID 16215179). Strain S288c. Genes bound (1):
ADE2

Chip-on-chip (direct evidence; Workman 2006, PMID 16709784). Strain S288c. Genes bound (5):
MBP1, IRC22, MNN1, SOP4, RPS14B

ChIP (direct evidence; Koehler 2007, PMID 17573544). Strain S288c. Condition: medium lacking adenine (derepressing conditions). Genes bound (1):
ADE57

ChIP (direct evidence; Pinson 2009, PMID 19528318). Strain ade16 ade17 double mutant. Condition: SDcasaWAU medium. Genes bound (4):
PHO5, ADE6, IME2, PHO84

EMSA (direct evidence; Braus 1989, PMID 2656261). Strain S288c. Condition: in vitro. Genes bound (1):
TRP4

ChIP (direct evidence; PMID 38047643). Strain 288C. Condition: YNB medium. Genes bound (5):
CAN1, GLN3, GAT1, HIP1, LYP1

ChIP (direct evidence; PMID 38047643). Strain 288C. Condition: YNB medium + Eaf3 over-expression. Genes bound (5):
CAN1, GLN3, GAT1, HIP1, LYP1

EMSA (direct evidence; Brazas 1993, PMID 7902583). Strain S288c. Condition: in vitro. Genes bound (1):
HO

Chip-on-chip (direct evidence; Lee 2002, PMID 12399584). Strain S288c. Condition: YPD medium; mid-log phase. Genes bound (77):
CDC28, AAG1, HIS4, PMP1, GCS1, SHS1, GDH2, RAD59, USO1, YDL057W, YDL034W, ERP3, SES1, YDR109C, HTB1, ADK1, YDR278C, PMT7, GIN4, ADH4, VOA1, RSR1, CRH1, TDH3, PCT1,
ADE3, TDA10, YHR210C, SOA1, MLP2, AYR1, SIM1, RCI37, SEC28, SOP4, FMP33, YJL022W, FRE2, YKL107W, AAT1, MTC2, FBA1, CSE4, SFT1, RRN5, YLR152C, HMG1, BUB2, EOS1, ARP5,
YNL057W, YNL043C, KTR5, YNL028W, CRZ1, LST8, PRE6, YOR062C, KRE5, TYE7, RPL5, YPR002C-A, MRX21, CMR3, LTP1, OPT2, TCM62, SPT7, AAC3, CSH1, IMT4, YNCB0017C, YNCD0021C, YNCJ0002C, YNCJ0017C,
YNCD0022C, YNCD0007C

lacZ - wt vs TF mutant (indirect evidence; Munsterkötter 2000, PMID 10801809). Strain S288c. Condition: Phosphate depletion. Genes positively regulated (1):
PHO8

lacZ - wt vs TF mutant (indirect evidence; Serrano 2002, PMID 12453218). Strain S288c. Condition: Alkaline pH stress; Cells cultivated in SC medium at pH 8. Genes positively regulated (3):
PHO89, PHO12, PHO84

Northern blot - wt vs TF mutant (indirect evidence; Neef 2003, PMID 12748282). Strain S288c. Condition: YPD medium; mid-log phase. Genes positively regulated (1):
PHO5

Northern blot - wt vs TF mutant (indirect evidence; Springer 2003, PMID 14624238). Strain K699. Condition: Cells were grown in synthetic medium with dextrose (SD) and in high-, intermediate-, or no-phosphate. Genes positively regulated (2):
PHO5, PHO84

lacZ - wt vs TF mutant (indirect evidence; Daignan-Fornier 1992, PMID 1495962). Strain S288c. Condition: Cells cultivated in SD growth medium supplemented with 0.3 mM adenine. Genes positively regulated (1):
ADE8

lacZ - wt vs TF mutant (indirect evidence; Daignan-Fornier 1992, PMID 1495962). Strain S288c. Condition: Cells cultivated in SD growth medium. Genes positively regulated (1):
ADE1

CAT - wt vs TF mutant (indirect evidence; Almaguer 2004, PMID 15145930). Strain S288c. Condition: Without inositol 10mM KH2PO4. Genes positively regulated (1):
GIT1

lacZ - wt vs TF mutant (indirect evidence; Gardocki 2005, PMID 15755922). Strain S288c. Condition: SC medium; mid-log phase. Genes positively regulated (1):
PIS1

Microarray analysis - wt vs TF mutant (indirect evidence; Subramanian 2005, PMID 15948949). Strain S288c. Genes regulated, sign not stated (12):
FLO9, ADE8, SHM2, YLR122C, SNZ1, ADE17, GCV2, ADE4, HIS3, BDH1, GCV3, ADE1

Northern blot - wt vs TF mutant (indirect evidence; Subramanian 2005, PMID 15948949). Strain S288c. Condition: Minimal B medium upon glycine removal. Genes negatively regulated (13):
MET6, ADE57, MUP1, ADE3, QDR2, URA1, ADE16, SAM1, YLR349W, MDH2, ADE2, SSU1, GDH3

Northern blot - wt vs TF mutant (indirect evidence; Subramanian 2005, PMID 15948949). Strain S288c. Condition: Minimal B medium upon glycine removal. Genes positively regulated (3):
MET3, MTD1, ADE12

lacZ - wt vs TF overexpression (indirect evidence; Koehler 2007, PMID 17573544). Strain S288c. Condition: constitutive expression of a Bas1-Pho2 fusion; medium lacking adenine (derepressing conditions). Genes positively regulated (1):
ADE4

Northern blot - wt vs TF mutant (indirect evidence; Nishizawa 2008, PMID 18408055). Strain S288c. Condition: YPD medium; mid-log phase. Genes negatively regulated (1):
SNO1

Microarray analysis - wt vs TF mutant (indirect evidence; Reimand 2010, PMID 20385592). Strain S288c. Condition: YPD medium; mid-log phase. Genes positively regulated (3):
YML009W-B, YML009C-A, YAL042C-A

Proteomics - wt vs TF mutant (indirect evidence; Fendt 2010, PMID 21119627). Strain S288c. Condition: YPD medium; mid-log phase. Genes negatively regulated (9):
PGI1, GLK1, PGK1, GPD1, KGD2, HXK2, ENO1, MDH1, CIT1

Proteomics - wt vs TF mutant (indirect evidence; Fendt 2010, PMID 21119627). Strain S288c. Condition: YPD medium; mid-log phase. Genes positively regulated (1):
ALD6

lacZ - wt vs TF mutant (indirect evidence; Dos Santos 2011, PMID 21960436). Strain S288c. Condition: quinine stress. Genes positively regulated (1):
PHO89

Northern blot - wt vs TF mutant (indirect evidence; Kang 2014, PMID 24206186). Strain S288c. Condition: Low Pi YPD. Genes positively regulated (1):
PHO5

RT-PCR - wt vs TF mutant (indirect evidence; Tsang 2015, PMID 25825491). Strain S288c. Condition: Control. Genes positively regulated (4):
PHO8, PYC1, PHO12, MAE1

 (Vogel 1989, PMID 2664469). Strain S288c. Genes regulated, sign not stated (1):
PHO5

Northern blot - wt vs TF mutant (indirect evidence; Yoshida 1989, PMID 2671650). Strain P28-24C. Condition: Synthetic medium low Pi. Genes positively regulated (1):
PHO2

 (Tice-Baldwin 1989, PMID 2683089). Strain S288c. Genes regulated, sign not stated (1):
HIS4

Northern blot - wt vs TF mutant (indirect evidence; Pinson 2019, PMID 30860478). Strain BY4742. Condition: SDcasaWU, adenine depletion. Genes positively regulated (4):
BNA6, PHO84, ADE17, BNA4

lacZ - wt vs TF mutant (indirect evidence; Sengstag 1988, PMID 3139496). Strain YP70. Condition: SC medium low Pi. Genes positively regulated (1):
CYC1

 (Arndt 1987, PMID 3303332). Strain S288c. Genes regulated, sign not stated (1):
HIS4

RT-PCR - wt vs TF mutant (indirect evidence; PMID 37994650). Strain BY4741. Condition: YPD medium. Genes negatively regulated (1):
PHO4

RT-PCR - wt vs TF mutant (indirect evidence; PMID 37994650). Strain BY4741. Condition: YPD medium + 100microgram/ml Al3+. Genes negatively regulated (1):
PHO4

RT-PCR - wt vs TF mutant (indirect evidence; PMID 37994650). Strain BY4741. Condition: YPD medium. Genes positively regulated (1):
PHO84

RT-PCR - wt vs TF mutant (indirect evidence; PMID 37994650). Strain BY4741. Condition: YPD medium + 100microgram/ml Al3+. Genes positively regulated (1):
PHO84

Northern blot - wt vs TF mutant (indirect evidence; Springer 1996, PMID 8939895). Strain S288c. Condition: adenine limitation; growth in minimal medium. Genes positively regulated (1):
HIS7

lacZ - wt vs TF mutant (indirect evidence; Rolfes 1997, PMID 9148957). Strain S288c. Condition: derepressing conditions (no Ade). Genes positively regulated (1):
ADE57

lacZ - wt vs TF mutant (indirect evidence; Barbaric 1998, PMID 9566882). Strain S288c. Condition: phosphate starvation; cells grown in phosphate-free synthetic medium. Genes positively regulated (1):
PHO5

lacZ - wt vs TF mutant (indirect evidence; Denis 1998, PMID 9749667). Strain L3079. Condition: SD medium low adenine. Genes positively regulated (3):
MTD1, SHM2, GLN1

lacZ - wt vs TF mutant (indirect evidence; Denis 1998, PMID 9822821). Strain L3079. Condition: SD media, mid-exponential. Genes positively regulated (7):
URA3, ADE6, URA1, ADE13, ADE17, ADE4, ADE12

Northern blot - wt vs TF mutant (indirect evidence; Denis 1998, PMID 9822821). Strain L3079. Condition: SD media+adenine, mid-exponential. Genes positively regulated (2):
HIS1, ADE17

Northern blot - wt vs TF mutant (indirect evidence; Denis 1998, PMID 9822821). Strain L3079. Condition: SD media, mid-exponential. Genes positively regulated (2):
HIS1, ADE17

lacZ - wt vs TF mutant (indirect evidence; Denis 1998, PMID 9822821). Strain L3079. Condition: SD media+adenine, mid-exponential. Genes positively regulated (2):
ADE13, ADE17

Microarray analysis - WT vs TF Deletion (indirect evidence; Reimand 2010, PMID 20385592). Strain BY4741; S288C; R1158. Condition: Standard YPD conditions Dataset ewxtracted from The Longhorn Array Database (LAD). Transcription factor gene deletion. Genes positively regulated (387):
YBR089W, PHO3, PHO5, FES1, SUP45, ARA1, GDT1, RPS9B, KTR3, TSC10, SLM6, APM3, PHO89, CHA1, APA1, RRP7, HIS4, YCR049C, ARE1, YCR050C, TUP1, ABP1, SSB1, GCS1, TRM8,
DLD2, CCT4, GET3, SUB2, RPL13A, NAT1, ARP2, RTK1, NOP1, SES1, TRM1, SAN1, TAF12, YDR149C, CDC1, SEC26, PHM6, SRP101, DPL1, UTP4, SVF1, TRR1, HPT1, NPL3, PHO8,
VMA8, RAD23, SMB1, ARB1, TPA1, HIS1, FCY2, FCY21, CEM1, VHR2, VTC1, ALD5, SHO1, OXA1, MYG1, PDA1, EMP47, VTC2, YFR006W, CDC14, RSC8, RET2, GUS1, ADE57, YGL199C,
ARO2, PRP43, NSA1, ARC1, SRM1, MMS2, LEU1, YGR054W, ADE6, PAC10, YGR079W, PIL1, YGR114C, ENP2, ADE3, SER2, ZPR1, PHB2, APL6, RPL8A, LAG1, PAN5, SSZ1, PTC7, GGA2,
NSG1, YCK1, SPL2, CRP1, SOL3, GND1, RPN10, PPX1, YHR214W-A, PHO12, UBP7, HIS5, SER33, GVP36, TIM44, CFD1, AIM21, ELO1, ERG20, SFH5, LSM1, PHO86, VTC4, CCT8, SUI2,
YJR015W, ILV3, BFA1, CCT5, MNS1, BAT2, URA1, SAC1, PIR1, PGM1, OAC1, UGP1, IXR1, YKL030W, MAE1, MAK11, MRT4, VPS1, RPC37, NAP1, MTD1, MLO50, SHM2, ADE13, URA4,
MRPL4, ERO1, ERG13, TUB3, PHO84, BUL2, UTP14, ALO1, TCB3, ERV41, AMD1, YOX1, SPT5, CDC5, AIM34, TAF4, HXT2, CLU1, YMR027W, HOF1, ARP9, ERB1, MOT3, ADH3, SEG1,
NPL6, AIP1, UTP15, MUB1, MYO5, ASI1, YMR119W-A, ADE17, DPI35, RRB1, GID8, RPL13B, FDO1, TIF34, YMR153C-A, MLH1, EAR1, DDR48, YMR173W-A, SPT21, HSC82, CIK1, YMR209C, EFR3, SCJ1,
GAS3, ERG8, PEP5, RNA1, BCH1, YHM2, FAA4, RSN1, DSK2, AEP2, HAS1, YMR290W-A, ADE4, ATM1, ELP6, PRE5, FET4, RFA2, SKP2, STB1, PUS4, MID1, RFC3, CAF120, SEC2,
PDR17, FOL1, RPA49, CRS1, ADE12, VID27, SRP1, IPI3, RHO5, NOP13, YNL174W, PGA1, KRE33, SPC98, DCP2, DMA2, YNL109W, YNL108C, RAS2, RPS7B, TCB2, END3, MKS1, YDJ1, ARP5,
COG5, SFB2, BDP1, BCL1, PUB1, DOM34, SMM1, YNR021W, CPR8, ABZ1, ARC35, DBP6, YNR042W, LYS9, POP2, PUL3, CTR9, NOP8, RIB4, MDH2, HRP1, MCH4, PAP2, WRS1, MSH2,
HAL9, MPD2, BRX1, MDM20, NUF2, YOL057W, GAL11, NOP12, PRE6, YOL036W, MDM38, TOS7, PFA4, AKR2, HIR2, CUE5, WHI2, DBP5, MSA1, CDC21, SKI7, LPX1, PTC5, TMA46, SER1,
MCA1, BFR1, YOR199W, MRM1, RFC1, YOR218C, MCT1, MGE1, ABP140, GCD1, RPN8, DSE3, YTM1, HEM4, RAX1, YOR309C, NOP58, PMT3, PRO2, RPA190, MSC6, GDS1, CIR2, VTS1, SCP1,
NDD1, NUD1, ATF1, YRF1-7, KAR9, DIM1, KEL3, APM1, CIN2, HSP82, CET1, NEW1, SRP72, RKM1, RPL7B, APL5, NAB3, CUP9, TRE1, SVS1, AIM44, RPL5, HHO1, TFB2, PEX25,
SSU1, GLR1, RPS6A, ELP3, BRO1, TIM50, SVL3, TRM44, MET12, VTC3, CTF19, IRC15, SWI1, RQC2, SUT2, TAH18, SEC8, TFB4, BRR1, NOT5, MDM36, FUN12, RFA1, ADE1, KIN3,
PHO11, MAP2, PRS4, SHP1, HEK2, NCL1, TAT1, YBR075W, RFC5, POL30, LYS20, LYS21

Microarray analysis - WT vs TF Deletion (indirect evidence; Reimand 2010, PMID 20385592). Strain BY4741; S288C; R1158. Condition: Standard YPD conditions Dataset ewxtracted from The Longhorn Array Database (LAD). Transcription factor gene deletion. Genes negatively regulated (251):
RIB5, KTA1, YCL023C, CIT2, YCR102C, AAD3, CYK3, TRM3, NDE2, STP4, GPM2, YDR222W, YDR239C, HXT3, ATP22, MFA1, HSP31, SOM1, ERG28, SNZ3, AAD16, AAD6, HSP12, TOS3, AGA2,
UGA1, TPC1, TPO2, YGR139W, YGR153W, RTA1, RIE1, TNA1, YHL037C, CUP1-1, CUP1-2, YHR180W, CRG1, IMA3, QDR2, COX5B, NRE1, IRC24, VTH2, YJL215C, YJL017W, BNA1, THI11, YKL177W, KKQ8,
APE1, YKL066W, SFK1, KTR2, HBS1, UBP11, AYT1, LDB18, SDH2, RIX7, TPO1, POM33, KNS1, COX19, EMC6, ORC3, SDO1, YLR036C, COX12, AFB1, YLR041W, TRX1, FRE8, EMA19, FCF2,
OSW2, MNL2, REX2, PER33, SPC3, FYV7, XYL2, RFU1, BUD20, EMP46, SUL2, HRT3, ERG27, APC9, LCL2, CCW12, YLR112W, MSL5, TML25, SRN2, YPS1, YPS3, YLR123C, YLR125W, YLR140W,
PUT1, RMP1, SPE4, SMD3, GID11, ACS2, RNH203, ASP3-1, YLR156W, ASP3-2, ASP3-3, YLR159W, ASP3-4, YLR161W, UPS2, APS1, YLR171W, TAG1, IDP2, TFS1, YLR179C, VTA1, EMG1, NCW2, PBA1,
QRI5, PNP1, IFH1, UCC1, YLR225C, BUR2, ADY4, YLR230W, THI7, CSC1, ARV1, GPN3, SSP120, SYM1, YLR252W, NDL1, YLR255C, BOP2, DCS1, CMG1, SMD2, YLR278C, YLR280C, RSO55, YLR282C,
PUT7, COQ11, GSP1, YLR294C, ATP14, YLR297W, YHC1, ECM38, EXG1, UBC12, TMA10, MID2, SPO77, GAS2, ORM2, ATG33, GRX8, YLR374C, STP3, REH1, CCW14, COX8, CTR3, PUN1, TSR2,
DIF1, CAR2, NGK1, RIF2, FMP27, YLR456W, GAB1, YLR460C, YML131W, SMA2, HUG1, RCH1, YET2, YPK2, YMR181C, RGM1, COA6, SNO2, SNZ2, THI12, MER1, YGP1, YNL134C, YNL046W, EFM6,
PBI2, IDP3, CIT1, YNR066C, YNR071C, HXT17, AAD15, YOL163W, YOL162W, IMA2, HXT11, GRE2, YOL150C, YOL134C, GAS4, GPD2, DDR2, LDS2, PLB3, NRT1, THI72, PEX27, ODC2, DSC3, RDL1,
YOR289W, YOR338W, UBC11, TYE7, YOR389W, ALG5, DPC25, YPL088W, OAZ1, ELC1, SKS1, PRM9, YAR053W, YAR061W, ROX3, UGA2, YBR012C, FAT1, YRO2, UBX6, LOH1, ECM19, HXT12, YOR343W-A, YBL101W-A,
YCL020W

Microarray analysis - WT vs TF Deletion (indirect evidence; Fendt 2010, PMID 21119627). Strain FY4. Condition: Grown in minimal medium batch cultures with 10 g/L glucose at 30°C, 300 rpm and exponential growth. Transcription factor gene deletion. Genes negatively regulated (471):
SEO1, CBP6, MRPL36, YBR137W, ADH5, SSE2, SEC66, YPC1, NTC20, AIM4, VVS1, SRB6, MTC4, MIC12, MRPL27, MIC10, PEX34, KTA1, ATG22, FUS1, KCC4, PET18, MAK31, NPP1, TVS1,
SSK22, PTC6, AHC2, TRX3, HMRA2, YCR102C, PAU3, ADH7, THI13, YDL211C, YCX1, GGC1, INH1, DMO2, ATG9, YDL124W, NUR1, YET3, COX9, GPR1, ATP16, NTH1, SNQ2, RAD28, PST2,
MRH1, UBC5, FMP16, SED1, PET100, SSS1, KGD2, HSP42, SDH4, SND1, GTB1, YDR222W, COX20, MET32, YDR262W, HDA2, TIM11, YDR338C, SEM1, PHO92, ATP17, LSM6, SDH6, IAT4, URH1,
TSA2, JIP4, SNF1, VPS60, EMI1, FPR2, QCR7, HSP31, FIT1, HPA3, CAN1, PAU2, GLY1, UTR2, CYC7, RIP1, TIM9, VAB2, MNN1, YER010C, PRP22, ZRG8, ERG28, PIC2, FCY21,
FCY22, RNR1, YOS1, RAD51, SHC1, YER137C, SPI1, BUR6, RAD4, GCG1, TMT1, FMP10, SNO3, SNZ3, LAM5, AGX1, GYP8, STE2, HSP12, IES1, MIC19, QCR6, IRC6, ZRT1, BRR6,
COX13, TOS3, LYS5, PCL10, GPG1, ARO5, YGL108C, MMS2, PRM8, CGR1, STF2, UGA1, NQM1, YGR067C, ROM1, MRPL25, CTT1, TPC1, TPO2, VPS62, QCR9, TDA10, MVB12, TOS2, BNS1,
YHB1, BRF1, SOL4, TNA1, WSC4, SHU1, QCR10, SOD2, ARG4, YHI9, COX6, CPR2, NOP10, LAM4, RTC3, GRE3, ERP5, NDT80, ANS1, YHR138C, FMO1, ROF1, SSP1, CTF8, VTH1,
CSS1, YIL165C, NIT1, OM45, FIS1, PRM2, YIL014C-A, PDR11, EGH1, NRE1, YJL218W, OPT1, RFA3, ASG7, QCR8, YJL163C, FMP33, SNA3, PHS1, RNR2, COX16, SPC1, TES1, BNA1, CYC1,
TOR1, MIR1, BNA2, ACF4, STE18, GRR1, YJR096W, CPA2, PXP2, STR2, TIM8, DAN1, AAD10, YKL222C, STE6, EMC3, MRP49, NNR2, MRP8, SDH3, APL2, DGR2, SRX1, YKL069W, YNK1,
BLI1, MDM35, TUL1, GPX1, ATP7, SFT1, PRY2, PLN1, FMP46, ECM4, MSA2, SDH2, TPO1, YEH1, COX17, LOT6, IZH3, RAD5, COX12, AFB1, EMA19, MNL2, FYV7, CSF1, SUL2,
CDC45, SRN2, SMD3, UPS2, TFS1, QRI5, HMX1, COA4, NDL1, ATP14, YHC1, ECM38, CDA1, YLR326W, TMA10, GRX8, RPS22B, SMC6, RPS29A, COX8, PUN1, ECM30, MSC1, NDI1, TSL1,
AIM33, HUG1, PRM6, YOX1, NSE5, APT1, UBX2, MRPL39, GIS4, PLB1, ADI1, ERG5, FMS1, ARA2, AAC1, ARG7, TVP18, IRC21, PDL32, NDE1, PAI3, SIP18, YMR181C, ADD37, FUS2,
GAD1, HOR7, COX7, SCW10, ERR3, BXI1, TOS6, PRM1, GOR1, TOF1, ALP1, YNL190W, IGO1, LSM7, MFA2, YNL134C, FYV6, ESBP6, MRP35, YNL115C, CYB5, POL1, SWS2, TOM7, POR1,
COX5A, PBI2, SPO1, SNF12, HUB1, EGO4, BIO3, YNR065C, BDS1, HPF1, GRE2, RRP40, BSC6, GAS4, SPO21, MHF1, PHM7, ATG34, ATP19, DDR2, TOS7, CSI2, AHC1, HMS1, EXO1,
PEP12, GLO4, TOM6, CYT1, NRT1, TCB1, MDM32, DCS2, GSP2, YOR186W, STE13, ODC2, HER1, MCP1, TRE2, RBL2, RDL1, FIT2, YOR389W, YPL278C, SAM3, PBI1, ATP15, ACM1, YPL229W,
FLC1, YPL216W, PGC1, PRM3, POS5, DAP1, PRM4, ODC1, HHO1, HOS3, GDE1, ATG21, SKS1, MRPS16, HAA1, YPR015C, ATP20, ATH1, ERV2, YMC1, YPR078C, MDM36, RDS3, TMH18, ISR1,
PIS1, CLB5, AXL1, NCE102, SUE1, TDA6, MRP2, MET16, GDB1, FLC2, SNC1, FUN14, IMD1, SFT2, MRX3, SEF1, PRX1, CMC2, IAI11, COR1, STU1, RIB1, PET9, YBL029C-A, HAP3,
ACH1, SCT1, HTA2, ECM15, RCR1, HHF1, HHT1, YBR013C, GRX7, GAL10, FUR4, ATP3, FIG1, FAT1, NRG2, TIP1, ALG14, ECM8, POL30, COA3, TDH1, UBX6, YBR298C-A, YDR003W-A, MHF2,
YFL041W-A, YGL007C-A, LSO2, YHL048C-A, CMI7, YIR018C-A, MCO6, RRT15, YLR312C-B, YLR361C-A, YLR406C-A, YML100W-A, YSF3, YNL277W-A, AMK1, YOL038C-A, MCO10, YAL063C-A, YAL037C-A, YGR174W-A, YPR159C-A

Microarray analysis - WT vs TF Deletion (indirect evidence; Fendt 2010, PMID 21119627). Strain FY4. Condition: Grown in minimal medium batch cultures with 10 g/L glucose at 30°C, 300 rpm and exponential growth. Transcription factor gene deletion. Genes positively regulated (576):
PHO5, VID24, GRS1, VMA2, SHE3, HSL7, MEC1, BEM1, MCM7, HPC2, ISW1, RRT2, HIS7, RGD1, EFM2, UBX7, PPS1, DUG2, APM3, PHO89, MAL33, PRD1, APA1, HIS4, BIK1,
YCL021W-A, LEU2, NFS1, YCP4, CIT2, SAT4, RRP43, PHO87, ARE1, PWP2, SRB8, TUP1, SSB1, GCS1, RBS1, VMA1, PCL9, DLD2, DLD1, YDL159W-A, COP1, CCT4, BPL1, CYK3, TRM3,
KIN28, RPL13A, IDP1, NAT1, PUS9, ARP2, RTK1, RPL4B, GCV1, REG1, EHD3, KRS1, ENA5, YDR061W, VTC5, RLI1, TMA64, VBA4, ARO1, MTC5, SAC6, HPR1, SEC7, SUP35, ATC1,
CCT6, CBS2, EBS1, UME6, TCP1, ADR1, LYS4, SEC26, EXG2, RRP45, GCN2, SRP101, PRO1, ASP1, ESC2, CDC40, RPT3, SXM1, HPT1, ADE8, PPM1, FDC1, DLD3, HAT2, RAD23,
ANP1, URA3, EAF5, PMI40, BIM1, GCD11, GAL83, HIS1, CEM1, ICL1, ICP55, AIM9, SER3, DOT6, PTC2, MET6, KAP123, SPR6, GDI1, EMP65, UBP3, ECM32, PDA1, YER187W, TUB2,
FRS2, AUA1, CDC4, BLM10, VTC2, DEG1, LSB3, CDC14, MET10, RPL2A, RSC8, DUG1, BNA6, ADH4, RTG2, RTF1, ADE57, KIP3, SKI8, SPT16, DSD1, GCN1, TPN1, NUP49, SUA5,
RCK1, CDC43, INO80, SEC27, RSM23, RPS2, NAB2, TAF6, NSA1, RMD9, SEH1, LSG1, NUP145, SCY1, RPL7A, PUS2, PYC1, TIF4632, RPT6, CWH41, KAP122, LEU1, CUL3, TIM21, KSS1,
RME1, SCM4, ADE6, GCD2, UTP22, PRP31, VAS1, CLB1, PPT1, TIF4631, TYS1, HGH1, PDX1, YPP1, ADE3, CIR1, SER2, ZPR1, CRM1, LSC2, SAY1, MES1, BIO2, CBP2, RPL8A,
DIA4, MAS2, THR1, RPN1, RRM3, BRL1, SSZ1, DYS1, ERG7, QNS1, PTC7, SFB3, TRR2, GGA2, APE4, TOM71, MSH1, FUR1, DCD1, SOL3, NMD3, KOG1, IKI1, RPS4B, SUC2,
TAO3, SEC24, PRK1, AIR1, RPN2, SER33, GVP36, HIS6, RPL2B, DJP1, PRI1, DAL7, YJL213W, LAA1, ACO2, CPS1, ERG20, SFH5, SPT10, MDV1, CCT7, BCK1, CCT3, NOP9, CCT8,
MRX12, GEA1, NUP85, SSC1, CCT5, BUD4, YJR115W, ENT3, NMD5, HIR3, YJR142W, PMT4, BAT2, DAL5, URA1, LOS1, MIA40, MST1, FAT3, SPE1, LOT5, PIR1, APE2, RSM22, PGM1,
YPK1, OAC1, AAT1, GFA1, TEF4, VMA5, DEF1, MAE1, TCD2, SWD2, BYE1, VPS1, PAP1, OSH6, RSC4, RPC37, YKR041W, YKR070W, SIS2, MTD1, PXL1, FPS1, YLL032C, SSA2, DPS1,
DRS1, MEU1, AAT2, ADE16, RPL15A, MLO50, SHM2, FRS1, FMP25, ALT1, XDJ1, ACE2, PUT1, DPH6, ACF2, SPE4, ACS2, MAS1, DPH5, SAM1, VTA1, MMR1, HCR1, NMT1, MSS51,
IRC20, HSP60, LCB5, YCS4, NNT1, GCD7, GSP1, ACO1, CDC3, NUP2, RPP0, KAP95, ILV5, ADE13, CSR1, IKI3, STE23, DUS4, URA4, CRN1, ATG23, CNA1, SEC39, VMA6, ERG13,
